DVU0744 regulon
Desulfovibrio vulgaris Hildenborough, RegPrecise 3

Regulator family: Fis
Regulator locus tag: DVU0744
Regulog: DVU0744 - Desulfovibrionales
Regulator type: Transcription factor
Size: 1 genes in 1 operons
Method: comparative genomics reconstruction; positions are relative to the first gene's start codon

Regulated operons:
- null. Sites: TGTTACA at -313 (score 4.2); TGTAACA at -289 (score 4.2); TGTGACA at -280 (score 3.9); TGTGACA at -258 (score 3.9). Genes: null: DNA-binding protein, putative.
